MNXR112438: dimethylallyl-diphosphate:dimethylallyl-diphosphate dimethylallyltransferase (chrysanthemyl-diphosphate-forming)

Reaction: diphosphate (MNXM11) + (R,R)-chrysanthemyl diphosphate (MNXM735087) = 2 dimethylallyl diphosphate (MNXM132)
Mass and charge balanced.
Compounds:
- diphosphate (MNXM11; chebi:33019), HO7P2, charge -3, SMILES [H]OP(=O)([O-])OP(=O)([O-])[O-]
- (R,R)-chrysanthemyl diphosphate (MNXM735087; chebi:58819), C10H17O7P2, charge -3, SMILES CC(C)=C[C@@H]1[C@@H](COP(=O)([O-])OP(=O)([O-])[O-])C1(C)C
- dimethylallyl diphosphate (MNXM132; chebi:57623), C5H9O7P2, charge -3, SMILES CC(C)=CCOP(=O)([O-])OP(=O)([O-])[O-]
EC numbers: 2.5.1.67 (chrysanthemyl diphosphate synthase)

The same reaction in each source database:
- KEGG R08948 (dimethylallyl-diphosphate:dimethylallyl-diphosphate dimethylallyltransferase (chrysanthemyl-diphosphate-forming)): 2 Dimethylallyl diphosphate <=> Diphosphate + Chrysanthemyl diphosphate
- MetaCyc 2.5.1.67-RXN: 2 prenyl diphosphate => diphosphate + (R,R)-chrysanthemyl diphosphate
- Rhea 14009: 2 dimethylallyl diphosphate = (R,R)-chrysanthemyl diphosphate + diphosphate
- ModelSEED rxn14286 (dimethylallyl-diphosphate:dimethylallyl-diphosphate dimethylallyltransferase (chrysanthemyl-diphosphate-forming); CPPase; R08948; chrysanthemyl diphosphate synthase; dimethylallyl-diphosphate:dimethylallyl-diphosphatedimethylallyltransferase (chrysanthemyl-diphosphate-forming)): 2 DMAPP = PPi + H+ + Chrysanthemyl diphosphate
